Mechanisms used by Toxoplasma gondii, type I strain, to modulate mainly immune system at its favor
Host-Toxoplasma gondii Coadaptation Leads to Fine Tuning of the Immune Response. Thaís Rigueti Brasil, et al. Front Immunol. 2017;8:1080. PMC5601305, Figure 1

Mechanisms used by Toxoplasma gondii, type I strain, to modulate mainly immune system at its favor. (A) Interfering with cell-autonomous immunity. In infection with virulent strain (e.g., type I), the polymorphic effector proteins like ROP5, ROP17, and ROP18 cooperate to phosphorylate and inactivate mouse IRG proteins to preserve PVM integrity. In human cells (endothelial, retinal pigment epithelial, and microglia), T. gondii activates EGFR-Akt signaling to prevent targeting of the parasite by LC3 structures and pathogen killing dependent on autophagy proteins and lysosomal protease activity. (B) Cell signaling interference. The Toxoplasma rhoptry 16 kinase (ROP16), ROP18, and 38 can mediate the induction of arginase-1, suppress toll-like receptors (TLRs), IL-12, and nuclear factor-kappa B (NF-κB) through phosphorylation of signal transducer and activator of transcription (STAT) 3 and 6. T. gondii also interferes with STAT1 signaling, resulting in blockage of interferon regulatory factor 1 (Irf1), p65 guanylate-binding proteins (GBPs), inducible nitric oxide synthase (iNOS/Nos2), indoleamine 2,3-dioxygenase 1 (IDO1) and major histocompatibility complex (MHC). Furthermore, the infection upregulation SOCS1, 2 and 3. Together, T. gondii inhibiting pro-inflammatory response in different ways. (C) Silencing microbicide molecules. T. gondii [phosphatidylserine positive (PS+)] infection of murine blood monocyte-derived and peritoneal macrophages activated in vitro with IFN-γ and lipopolysaccharide (LPS) lead to a substantial decrease in NO production. Decreased mechanisms include phosphorylation of STAT6 by ROP16 resulting in arginine degradation and induction of TGFβ1 through Smad 2 and 3 leading to destruction of iNOS, actin filament (F-actin) depolymerization, and lack of NF-κB in the nucleus. (D) Maintaining the host cell alive. T. gondii has several strategies for inhibiting the initiation of the apoptotic cascade triggered by mitochondrial pathway or death receptor pathway in infected cells. The effector proteins like ROP16, ROP18, and ROP38 phosphorylate STAT3 and STAT6 and promotes mechanisms that include blocking of mitochondrial cytochrome c release, alterations of the balance between pro- and anti-apoptotic Bcl-2 proteins, degradation of caspase 8, blocking Fas/CD95-mediated apoptosis, and inactivation of effector caspases (-3, -6, -7) in infected cells.

Automatic matches of the figure's words to Homo sapiens gene names (unchecked): EGF, IFNG, NOS2, IDO1, FAS, TGFB1, BID, STAT6
